AKR1B1 (Aldo-keto reductase family 1 member B1, P15121), Homo sapiens
============================================================

Lipid metabolism enzyme curated in SwissLipids (SLP:000001112). Curated reactions: 12.

1. all-trans-retinal + NADPH + H(+) => all-trans-retinol + NADP(+) (RHEA:25035)
2. 9-cis-retinal + NADPH + H(+) => 9-cis-retinol + NADP(+) (RHEA:54918)
3. 13-cis-retinal + NADPH + H(+) => 13-cis-retinol + NADP(+) (RHEA:54922)
4. prostaglandin H2 + NADPH + H(+) => prostaglandin F2alpha + NADP(+) (RHEA:45314)
5. 1-hexadecanoyl-2-(5-oxopentanoyl)-sn-glycero-3-phosphocholine + H(+) + NADPH => 1-hexadecanoyl-2-(5-hydroxypentanoyl)-sn-glycero-3-phosphocholine + NADP(+) (RHEA:58513)
6. 1-O-(1Z-hexadecenyl)-2-(5-oxopentanoyl)-sn-glycero-3-phosphocholine + H(+) + NADPH => 1-O-(1Z-hexadecenyl)-2-(5-hydroxypentanoyl)-sn-glycero-3-phosphocholine + NADP(+) (RHEA:58769)
7. 1-O-hexadecyl-2-(5-oxopentanoyl)-sn-glycero-3-phosphocholine + H(+) + NADPH => 1-O-hexadecyl-2-(5-hydroxypentanoyl)-sn-glycero-3-phosphocholine + NADP(+) (RHEA:58773)
8. 1-hexadecanoyl-2-(5-oxopentanoyl)-sn-glycero-3-phospho-(1'-sn-glycerol) + H(+) + NADPH => 1-hexadecanoyl-2-(5-hydroxypentanoyl)-sn-glycero-3-phospho-(1'-sn-glycerol) + NADP(+) (RHEA:58761)
9. 1-hexadecanoyl-2-(5-oxopentanoyl)-sn-glycero-3-phosphate + H(+) + NADPH => 1-hexadecanoyl-2-(5-hydroxypentanoyl)-sn-glycero-3-phosphate + NADP(+) (RHEA:58765)
10. 1-hexadecanoyl-2-(7-oxoheptanoyl)-sn-glycero-3-phosphocholine + H(+) + NADPH => 1-hexadecanoyl-2-(7-hydroxyheptanoyl)-sn-glycero-3-phosphocholine + NADP(+) (RHEA:58753)
11. 1-hexadecanoyl-2-(9-oxononanoyl)-sn-glycero-3-phosphocholine + H(+) + NADPH => 1-hexadecanoyl-2-(9-hydroxynonanoyl)-sn-glycero-3-phosphocholine + NADP(+) (RHEA:58593)
12. 1-hexadecanoyl-2-(5-oxopentanoyl)-sn-glycero-3-phosphoethanolamine + H(+) + NADPH => 1-hexadecanoyl-2-(5-hydroxypentanoyl)-sn-glycero-3-phosphoethanolamine + NADP(+) (RHEA:58757)